Organism: Acidovorax sp. (strain JS42)

Sub-pathway: pyruvate from D-glyceraldehyde 3-phosphate
Step 2 of 5: Phosphoglycerate kinase, gene pgk (Ajs_4056), UniProt A1WD35, EC 2.7.2.3
  (2R)-3-phosphoglycerate + ATP = (2R)-3-phospho-glyceroyl phosphate + ADP [RHEA:14801]
  Location: Cytoplasm
  Evidence for the pathway: by sequence model
Step 3 of 5: 2,3-bisphosphoglycerate-dependent phosphoglycerate mutase, gene gpmA (Ajs_3505), UniProt A1WBJ3, EC 5.4.2.11
  (2R)-2-phosphoglycerate = (2R)-3-phosphoglycerate [RHEA:15901]
  Function: Catalyzes the interconversion of 2-phosphoglycerate and 3-phosphoglycerate.
  Evidence for the pathway: by sequence model
Step 4 of 5: Enolase, gene eno (Ajs_0997), UniProt A1W4R1, EC 4.2.1.11
  (2R)-2-phosphoglycerate = phosphoenolpyruvate + H2O [RHEA:10164]
  Cofactors: Mg(2+)
  Location: Cytoplasm. Secreted. Cell surface
  Function: Catalyzes the reversible conversion of 2-phosphoglycerate (2-PG) into phosphoenolpyruvate (PEP). It is essential for the degradation of carbohydrates via glycolysis.
  Evidence for the pathway: by sequence model

Pathway: glycolysis (carbohydrate degradation) in Acidovorax sp. (strain JS42).
